Reaction: Arachidonyl-CoA + CDPacylglycerol <-> Coenzyme A + CDP-1,2-diacylglycerol (SABIO-RK)